WASHC3
Organism: Homo sapiens
Identifier: Q9Y3C0
Protein name: WASH complex subunit 3

Regulation collected from pathway and interaction resources:
- Binding partners, no direction known: ABI2 [HuRI, IntAct; PMID 16189514, 29892012, 31515488]; BLOC1S2 [HINT, HuRI, IntAct; PMID 33961781, 32296183]; BLOC1S6 [HINT, HuRI, IntAct; PMID 33961781, 16189514, 31515488, 32296183]; CCDC197 [HuRI, IntAct; PMID 32296183]; CCHCR1 [HINT, HuRI, IntAct; PMID 33961781, 25416956, 29892012, 32296183]; CEP55 [HuRI, IntAct; PMID 25416956, 31515488, 32296183]; COG6 [HuRI, IntAct; PMID 32296183]; HAUS1 [HuRI, IntAct; PMID 21516116, 25416956, 32296183]; HSBP1 [HINT, HuRI, IntAct; PMID 33961781, 16189514, 25416956, 31515488, 32296183]; IKBIP [HuRI, IntAct; PMID 32296183]; INSYN1 [HINT, HuRI, IntAct; PMID 33961781, 32296183]; MCRS1 [HuRI, IntAct; PMID 16189514, 19060904, 25416956, 31515488, 32296183]; NDC80 [HuRI, IntAct; PMID 16189514, 25416956, 29892012, 31515488, 32296183]; NUP62 [HINT, HuRI, IntAct; PMID 33961781, 16189514, 21516116, 25416956, 32296183]; OPTN [HINT, HuRI, IntAct; PMID 25910212, 26871637, 16189514, 21516116, 25416956, 31515488, 32296183]; SDCBP [HuRI, IntAct; PMID 25416956, 32296183]; TXLNA [HuRI, IntAct; PMID 25416956, 31515488, 32296183]

Intercellular roles and location: intracellular